Alkaloid synthesis in Homo sapiens
Subsystem of Recon3D, a genome-scale metabolic model of Homo sapiens. It holds 1 reaction and 1 gene.

- Cocaine + H2O -> Benzoate + Ecgonine methyl ester + H+ in the endoplasmic reticulum. Carboxylesterase (cocaine) (er) (EC 3.1.1.84), encoded by CES2. MetaNetX MNXR96841.